Caption: The KEGG pathway shows butanoate metabolism of butyrate, a potential high-signature metabolic molecule between uninfected and infected children with the rotavirus P[8] strain associated with HBGA combined secretor/Le(a+b+). Solid black arrows represent molecular interaction. The dotted black arrows indicate indirect link of metabolites with metabolic pathway. Red lines represent metabolites associated with amino acid metabolism (highlited in blue) and lipid metabolism (highlited in light pink)
Paper: Tapping into Metabolomics for Understanding Host and Rotavirus Group A Interactome. Phiona Moloi Mametja, et al. Life (Basel). 2025 May;15(5). PMC12113392, F7
Pathway figure: KEGG pathway shows butanoate metabolism of butyrate, a potential high-signature metabolic molecule between uninfected and infected children with the rotavirus P strain associated with HBGA combined secretor/Le(a+b+)
